Complex: AMPK complex, alpha1-beta2-gamma3 variant
Organism: Mus musculus
Complex Portal accession: CPX-5855
Also called: AMPK complex; AMP-activated protein kinase complex
Assembly: Heterotrimer

Energy sensor serine/threonine kinase that plays a key role in regulating cellular energy metabolism. Energy stress manifests as a drop in the ratio of adenosine triphosphate (ATP) to AMP/ADP, which activates AMPK's kinase activity, allowing it to upregulate ATP-generating catabolic pathways and to reduce energy-consuming catabolic pathways and cellular programs: inhibits protein, carbohydrate and lipid biosynthesis, as well as cell growth and proliferation. AMPK acts via direct phosphorylation of metabolic enzymes, and by longer-term effects via phosphorylation of transcription regulators.

Properties: Heterotrimer consisting of a catalytic alpha-subunit (Prkaa1 or Prkaa2), a scaffolding beta-subunit (Prkab1 or Prkab2) and a regulatory gamma-subunit (Prkag1, Prkag2 or Prkag3) subunits. The beta scaffolding subunit mediates AMPK assembly by bridging alpha and gamma subunits. Alterations in AMP/ATP ratio are sensed by the gamma subunit through four cystathionine beta-synthase (CBS) motifs forming three AMP binding sites, two of which are exchangeable with ATP. The alpha catalytic subunit contains an N-terminal Ser/Thr kinase domain (KD), a putative autoinhibitory domain (AID) and a C-terminal region required for beta subunit binding. AMPK is activated (approximately 1000-fold) via phosphorylation of a conserved threonine in the activation loop of the KD by upstream protein kinases. Binding of AMP to the non-catalytic gamma subunit results in allosteric activation, inducing phosphorylation on Thr-183 of the alpha subunit.

Gene Ontology: AMP-activated protein kinase activity (GO:0004679); ATP binding (GO:0005524); nucleotide-activated protein kinase complex (GO:0031588); AMP binding (GO:0016208)

Components:
- Prkaa1 (5'-AMP-activated protein kinase catalytic subunit alpha-1, UniProt Q5EG47), 1 copy
- Prkab2 (5'-AMP-activated protein kinase subunit beta-2, UniProt Q6PAM0), 1 copy
- Prkag3 (5'-AMP-activated protein kinase subunit gamma-3, UniProt Q8BGM7), 1 copy

EC: 2.7.11.1
Rhea reactions: RHEA:46608
Evidence: biological system reconstruction evidence based on homology evidence used in manual assertion (ECO:0005610)
References: PMID 25412657, PMID 30423971